HMGB2: innate immunity interactions
Curated in InnateDB. Organism: Homo sapiens.

APP physically associates with HMGB2 (physical association). protein array, PMID 21832049
CDK2 physically associates with HMGB2 (physical association). coimmunoprecipitation, embryonic stem cell line, PMID 21319273
HMGB2 physically associates with FCER1A promoter (physical association). chromatin immunoprecipitation assay, basophil, peripheral blood, PMID 18523286